MNXR169464: steroid 17alpha-monooxygenase

Reaction: reduced [NADPH--hemoprotein reductase] (MNXM1090405) + 17alpha-hydroxypregnenolone (MNXM730460) + O2 (MNXM735438) = oxidized [NADPH--hemoprotein reductase] (MNXM1090406) + acetate (MNXM26) + 3beta-hydroxyandrost-5-en-17-one (MNXM731293) + H2O (WATER)
Not balanced or not checked.
EC numbers: 1.14.14.19 (steroid 17alpha-monooxygenase); 1.14.14.32 (17alpha-hydroxyprogesterone deacetylase)

The same reaction in each source database:
- Rhea 50244: 17alpha-hydroxypregnenolone + reduced [NADPH--hemoprotein reductase] + O2 = 3beta-hydroxyandrost-5-en-17-one + acetate + oxidized [NADPH--hemoprotein reductase] + H2O + 2 H(+)
